MNXR143858: rubusoside 2'-O-UDP glucosyltransferase

Reaction: UDP (MNXM1102128) + H(+) (MNXM1) + stevioside (MNXM727897) = UDP-alpha-D-glucose (MNXM1364019) + rubusoside (MNXM819972)
Mass and charge balanced.
Compounds:
- UDP (MNXM1102128; chebi:58223), C9H11N2O12P2, charge -3, SMILES O=C1C=CN([C@@H]2O[C@H](COP(=O)([O-])OP(=O)([O-])[O-])[C@@H](O)[C@H]2O)C(=O)N1
- H(+) (MNXM1; mnx:PROTON), H, charge 1, SMILES [H+]
- stevioside (MNXM727897; chebi:9271), C38H60O18, charge 0, SMILES C=C1C[C@@]23CC[C@H]4[C@@](C)(CCC[C@@]4(C)C(=O)O[C@@H]4O[C@H](CO)[C@@H](O)[C@H](O)[C@H]4O)[C@@H]2CC[C@]1(O[C@@H]1O[C@H](CO)[C@@H](O)[C@H](O)[C@H]1O[C@@H]1O[C@H](CO)[C@@H](O)[C@H](O)[C@H]1O)C3
- UDP-alpha-D-glucose (MNXM1364019; chebi:58885), C15H22N2O17P2, charge -2, SMILES O=C1C=CN([C@@H]2O[C@H](COP(=O)([O-])OP(=O)([O-])O[C@H]3O[C@H](CO)[C@@H](O)[C@H](O)[C@H]3O)[C@@H](O)[C@H]2O)C(=O)N1
- rubusoside (MNXM819972; chebi:145021), C32H50O13, charge 0, SMILES C=C1C[C@@]23CC[C@H]4[C@@](C)(CCC[C@@]4(C)C(=O)O[C@@H]4O[C@H](CO)[C@@H](O)[C@H](O)[C@H]4O)[C@@H]2CC[C@]1(O[C@@H]1O[C@H](CO)[C@@H](O)[C@H](O)[C@H]1O)C3
EC numbers: 2.4.1

The same reaction in each source database:
- MetaCyc RXN-13515 (rubusoside 2'-O-UDP glucosyltransferase): UDP-alpha-D-glucose + rubusoside => stevioside + UDP + H+
- Rhea 61748: rubusoside + UDP-alpha-D-glucose = stevioside + UDP + H(+)
- ModelSEED rxn48409 (rubusoside 2'-O-UDP glucosyltransferase): UDP-glucose + 1-o-[(5 = UDP + 13-[(2-O-.beta.-D-Glucopyranosyl-.alpha.-D-glucopyranosyl)oxy]kaur-16-en-18-oic acid .beta.-D-glucopyranosyl ester
